Organism: Phocaeicola vulgatus ATCC 8482
EC: 1.17.7.3
Specific function: Converts 2C-methyl-D-erythritol 2,4-cyclodiphosphate (ME-2,4cPP) into 1-hydroxy-2-methyl-2-(E)-butenyl 4-diphosphate.
Domains: GcpE (PF04551)

Pathways:
Biosynthesis of secondary metabolites (map01110); isopentenyl diphosphate biosynthesis via DXP pathway; Terpenoid backbone biosynthesis (map00900)

Associated metabolites:
2-C-Methyl-D-erythritol

Gene Ontology:
Biological process: terpenoid biosynthetic process; isopentenyl diphosphate biosynthetic process, methylerythritol 4-phosphate pathway
Molecular function: 4 iron, 4 sulfur cluster binding; iron ion binding; 4-hydroxy-3-methylbut-2-en-1-yl diphosphate synthase activity

References:
PMID 17579514

Protein: 4-hydroxy-3-methylbut-2-en-1-yl diphosphate synthase (flavodoxin) (gene ISPG, UniProt A6L089, HMDBP12202); also called 1-hydroxy-2-methyl-2-(E)-butenyl 4-diphosphate synthase